MNXR132271: subtilisin

Reaction: Benzyloxycarbonyl-Ala-Ala (MNXM163310) + Ala-p-nitroanilide (MNXM164505) = Benzyloxycarbonyl-Ala-Ala-Ala-p-nitroanilide (MNXM164580) + H2O (WATER)
Not balanced or not checked.
Compounds:
- Benzyloxycarbonyl-Ala-Ala (MNXM163310; sabiorkM:29242)
- Ala-p-nitroanilide (MNXM164505; sabiorkM:29241)
- Benzyloxycarbonyl-Ala-Ala-Ala-p-nitroanilide (MNXM164580; sabiorkM:29240)
- H2O (WATER; mnx:WATER), H2O, charge 0, SMILES [H]O[H]
EC numbers: 3.4.21.62 (subtilisin)

The same reaction in each source database:
- SABIO-RK 13720: H2O + Benzyloxycarbonyl-Ala-Ala-Ala-p-nitroanilide = Ala-p-nitroanilide + Benzyloxycarbonyl-Ala-Ala
